Ortholog: activating molecule in BECN1-regulated autophagy protein 1
KEGG ortholog K17985
Symbol: AMBRA1

## Pathways
- Mitophagy - animal (map04137)
- Autophagy - animal (map04140)
- Alzheimer disease (map05010)
- Amyotrophic lateral sclerosis (map05014)
- Huntington disease (map05016)
- Spinocerebellar ataxia (map05017)
- Pathways of neurodegeneration - multiple diseases (map05022)

## Functional classification
- KEGG Orthology (KO) > Brite Hierarchies > Protein families: genetic information processing > Membrane trafficking
- KEGG Orthology (KO) > Brite Hierarchies > Protein families: genetic information processing > Mitochondrial biogenesis
- Membrane trafficking > Autophagy > Mitophagy > PINK1-Parkin associated proteins
- Mitochondrial biogenesis > Mitochondrial quality control factors > Mitophagy factors > Parkin-dependent mechanism factors

## Genes in model organisms
- Homo sapiens (human): AMBRA1
- Mus musculus (house mouse): Ambra1
- Arabidopsis thaliana (thale cress): AT1G04140, AT5G43930
- Rattus norvegicus (rat): Ambra1
- Danio rerio (zebrafish): ambra1a, ambra1b
- Oryza sativa japonica (Japanese rice): 4329056, 4346650

## References
- Van Humbeeck C et al. Ambra1: a Parkin-binding protein involved in mitophagy. Autophagy 7:1555-6 (2011) doi:10.4161/auto.7.12.17893
- Fimia GM et al. Ambra1 regulates autophagy and development of the nervous system. Nature 447:1121-5 (2007) doi:10.1038/nature05925
